Organism: Homo sapiens
Source: OmniPath curated transcription factor targets

Targets, with the resources that list them (9):
- LYL1 (LYL1 basic helix-loop-helix family member): CollecTRI, DoRothEA, HOCOMOCO, SIGNOR, TRRUST; PMID 19608273
- DACT1 (dishevelled binding antagonist of beta catenin 1): CollecTRI, DoRothEA, TRRUST; PMID 19479054
- TBX5 (T-box transcription factor 5): ARACNe-GTEx, CollecTRI, DoRothEA, ExTRI, GEREDB, SIGNOR, TRRUST; PMID 15095414, 15653675, 19586889
- MEF2C (myocyte enhancer factor 2C): CollecTRI, DoRothEA, SIGNOR, TRRUST; PMID 21261500
- DACT2 (dishevelled binding antagonist of beta catenin 2): CollecTRI, DoRothEA, TRRUST; PMID 19479054
- GATA4 (GATA binding protein 4): ARACNe-GTEx, CollecTRI, DoRothEA, GEREDB, SIGNOR, TRRUST; PMID 15653675, 16137232, 19479054
- DACT3 (dishevelled binding antagonist of beta catenin 3): CollecTRI, DoRothEA, TRRUST; PMID 19479054
- CTNNB1 (catenin beta 1): CollecTRI, DoRothEA, SIGNOR, TRRUST; PMID 19479054
- NPPB (natriuretic peptide B): ARACNe-GTEx, CollecTRI, DoRothEA, ExTRI, SIGNOR, TRRUST; PMID 15837525

Transcription factor: NKX2-5 (NK2 homeobox 5)
